SBML model, repository nanni25/Parameter-Estimation-in-Dynamical-Systems: Lactose synthesis

Organism: Homo sapiens
Publication: PMID 806951
Annotated as: Reactome R-HSA-5653890, GO:0005989

Synthesis of the disaccharide lactose takes place within the Golgi apparatus of epithelial cells of the lactating mammary gland. The synthesis itself is a single chemical reaction of free glucose and UDP-galactose to form lactose and UDP. For this reaction to occur, glucose is transported from the cytosol into the Golgi lumen, and B4GALT1 interacts with LALBA (alpha-lactalbumin) to modulate its substrate specificity (Brew and Hill 1975).

Compartments: cytosol GO:0005829; Golgi lumen GO:0005796; Golgi membrane GO:0000139

Species
- Glc [cytosol]: symbol species_70113; Reactome R-ALL-70113. Derived from a Reactome SimpleEntity. This is a small compound
- Lac [Golgi lumen]: symbol species_5653871; Reactome R-ALL-5653871. Derived from a Reactome SimpleEntity. This is a small compound
- UDP-Gal [Golgi lumen]: symbol species_735682; Reactome R-ALL-735682. Derived from a Reactome SimpleEntity. This is a small compound
- Glc [Golgi lumen]: symbol species_964746; Reactome R-ALL-964746. Derived from a Reactome SimpleEntity. This is a small compound
- H+ [Golgi lumen]: symbol species_425969; Reactome R-ALL-425969. Derived from a Reactome SimpleEntity. This is a small compound
- SLC2A1 tetramer [Golgi membrane]: symbol species_5653881; Reactome R-HSA-5653881; UniProt P11166 SLC2A1; Reactome R-MMU-5653881; Reactome R-RNO-5653881; Reactome R-CFA-5653881; Reactome R-BTA-5653881; Reactome R-SSC-5653881; Reactome R-DRE-5653881. Derived from a Reactome Complex. Here is Reactomes nested structure for this complex: (4xP11166). Reactome uses a nested structure for complexes, which cannot be fully represented in SBML Level 3 Version 1 core
- Mn2+ [Golgi lumen]: symbol species_5653875; Reactome R-ALL-5653875. Derived from a Reactome SimpleEntity. This is a small compound
- UDP [Golgi lumen]: symbol species_205687; Reactome R-ALL-205687. Derived from a Reactome SimpleEntity. This is a small compound
- B4GALT1 [Golgi membrane]: symbol species_528072; UniProt P15291 B4GALT1; Reactome R-HSA-528072; Reactome R-MMU-528072; Reactome R-CFA-528072; Reactome R-BTA-528072; Reactome R-SSC-528072; Reactome R-DRE-528072; Reactome R-XTR-528072. Derived from a Reactome EntityWithAccessionedSequence. This is a protein
- B4GALT1:LALBA [Golgi membrane]: symbol species_5653885; Reactome R-HSA-5653885; UniProt P15291 B4GALT1; UniProt P00709 LALBA; Reactome R-MMU-5653885; Reactome R-CFA-5653885; Reactome R-BTA-5653885; Reactome R-SSC-5653885; Reactome R-DRE-5653885. Derived from a Reactome Complex. Here is Reactomes nested structure for this complex: (P15291, P00709). Reactome uses a nested structure for complexes, which cannot be fully represented in SBML Level 3 Version 1 core
- LALBA [Golgi lumen]: symbol species_5653896; UniProt P00709 LALBA; Reactome R-HSA-5653896; Reactome R-MMU-5653896; Reactome R-CFA-5653896; Reactome R-BTA-5653896; Reactome R-SSC-5653896; Reactome R-DRE-5653896; Reactome R-XTR-5653896. Derived from a Reactome EntityWithAccessionedSequence. This is a protein

Reactions
1. B4GALT1 binds LALBA: B4GALT1 [Golgi membrane] + LALBA [Golgi lumen] => B4GALT1:LALBA [Golgi membrane]
   catalyst: LALBA [Golgi lumen]
   stimulators: UDP-Gal [Golgi lumen], Mn2+ [Golgi lumen]
   Reactome R-HSA-5653886, GO:0140767, PMID 11947697, PMID 806951, PMID 11419947
   B4GALT1 (beta-1,4-galactosyltransferase 1) in the Golgi membrane associates with LALBA (alpha-lactalbumin) to form a heterodimer. This binding reaction is positively regulated by Mn2+ ions and UDP-galactose. This heterodimer has been observed both in solution in vitro and in crystalline form (Andrews 1970; Ramakrishnan and Qasba 2001). The galactosyltransferase enzyme is found in the Golgi membrane of many cell types. LALBA is expressed specifically in the lactating mammary gland. Binding LALBA modulates the specificity of the galactosyltransferase enzyme. Alone, B4GALT1 transfers galactose moieties to glycolipids and N-linked oligosaccharides of glycoproteins. Complexed with LALBA, it transfers galactose to free glucose to form lactose (Brew and Hill 1975).
2. B4GALT1:LALBA transfers Gal from UDP-Gal to Glc to form Lac: UDP-Gal [Golgi lumen] + Glc [Golgi lumen] => Lac [Golgi lumen] + H+ [Golgi lumen] + UDP [Golgi lumen]
   catalyst: B4GALT1:LALBA [Golgi membrane]
   Reactome R-HSA-5653878, GO:0004461, EC 2.4.1.22, PMID 11947697, PMID 806951, PMID 11419947
   In the Golgi membrane, the B4GALT1 subunit of the B4GALT1:LALBA (beta-1,4-galactosyltransferase 1 : alpha-lactalbumin) complex catalyzes the transfer of galactose from UDP-galactose to free glucose to form galactose and UDP (Andrews 1970; Ramakrishnan and Qasba 2001). The representation here of a stable protein complex catalyzing the transformation of small molecule substrates provides a simplified view of the true reaction mechanism (Brew and Hill 1975), but is sufficient to identify the key participating molecules and their roles.
3. SLC2A1 tetramer transports Glc from cytosol to Golgi lumen: Glc [cytosol] => Glc [Golgi lumen]
   catalyst: SLC2A1 tetramer [Golgi membrane]
   Reactome R-HSA-5653873, GO:0055056, PMID 10759149
   SLC2A1 (aka GLUT1) tetramer in the Golgi membrane mediates the facilitated diffusion of glucose from the cytosol into the Golgi lumen. SLC2A1, normally confined to the plasma membrane, is also abundant in the Golgi membranes of epithelial cells of the lactating mammary gland, as demonstrated experimentally in mice (Nemeth et al. 2000). It is not known how this physiological state-specific relocalization is regulated.